Curated chemical-gene interactions, Comparative Toxicogenomics Database
Organism: Carassius auratus

The compound results in increased expression of mRNA:
- CXCL8A, DEFB3, IFNG, IL6, TNFA (PMID 34358931)

Effects on cell and tissue processes:
- the compound results in increased negative regulation of catalase activity, in Intestines, Liver (PMID 34358931)
- the compound results in increased negative regulation of glutathione peroxidase activity, in Intestines, Liver (PMID 34358931)
- the compound results in increased negative regulation of superoxide dismutase activity, in Intestines, Liver (PMID 34358931)
- the compound results in increased positive regulation of lipid catabolic process, in Intestines, Liver (PMID 34358931)

Compound: Tartrazine (MeSH D013645)
